Organism: Vibrio campbellii (strain ATCC BAA-1116)

Member: Fatty acid oxidation complex subunit alpha, gene fadB (VIBHAR_00460), UniProt A7N1D2, EC 4.2.1.17, 5.1.2.3, 5.3.3.8, 1.1.1.35
  a (3S)-3-hydroxyacyl-CoA + NAD(+) = a 3-oxoacyl-CoA + NADH + H(+) [RHEA:22432]
  a (3S)-3-hydroxyacyl-CoA = a (2E)-enoyl-CoA + H2O [RHEA:16105]
  a 4-saturated-(3S)-3-hydroxyacyl-CoA = a (3E)-enoyl-CoA + H2O [RHEA:20724]
  (3S)-3-hydroxybutanoyl-CoA = (3R)-3-hydroxybutanoyl-CoA [RHEA:21760]
  a (3Z)-enoyl-CoA = a 4-saturated (2E)-enoyl-CoA [RHEA:45900]
  a (3E)-enoyl-CoA = a 4-saturated (2E)-enoyl-CoA [RHEA:45228]
  Function: Involved in the aerobic and anaerobic degradation of long-chain fatty acids via beta-oxidation cycle. Catalyzes the formation of 3-oxoacyl-CoA from enoyl-CoA via L-3-hydroxyacyl-CoA. It can also use D-3-hydroxyacyl-CoA and cis-3-enoyl-CoA as substrate.
  Evidence for the pathway: by sequence model
Member: Fatty acid oxidation complex subunit alpha, gene fadJ (VIBHAR_03120), UniProt A7MS61, EC 4.2.1.17, 5.1.2.3, 1.1.1.35
  a (3S)-3-hydroxyacyl-CoA = a (2E)-enoyl-CoA + H2O [RHEA:16105]
  a 4-saturated-(3S)-3-hydroxyacyl-CoA = a (3E)-enoyl-CoA + H2O [RHEA:20724]
  a (3S)-3-hydroxyacyl-CoA + NAD(+) = a 3-oxoacyl-CoA + NADH + H(+) [RHEA:22432]
  (3S)-3-hydroxybutanoyl-CoA = (3R)-3-hydroxybutanoyl-CoA [RHEA:21760]
  Location: Cytoplasm
  Evidence for the pathway: by sequence model

Pathway: fatty acid beta-oxidation (lipid metabolism) in Vibrio campbellii (strain ATCC BAA-1116).
